Subunit: IL18
Organism: Homo sapiens

Complexes listed under this subunit:
1. CASP4 x4, IL18 x2 [PDB; PDB:8spb]
2. IL18R1 x6, IL18 x6 [PDB; PDB:4r6u, PDB:3wo3]
3. IL18 x4 [PDB; PDB:4xfu, PDB:4xft, PDB:4xfs, PDB:3wo2]
4. Interleukin-18 decoy complex: IL18BP, IL18 [ComplexPortal, PDB; PMID 37993714, 25500532, 14755292, 24115947, 35398099; PDB:7al7, PDB:7AL7]